Actinorhodin biosynthetic gene cluster (DoBISCUIT) (part 2 of 2)

Organism: Streptomyces coelicolor A3(2); strain A3(2) (=NBRC 15146)

- actII-ORF2 actA (Actino_00140, M64683 12153-13889, +): drug resistance transporter. 4.3 transport
  note: ORF2
  PMID 1878971: The act cluster contains regulatory and antibiotic export genes, direct targets for translational control by the bldA tRNA gene of Streptomyces. (Cell. , 1991) PMID 8636024: Production of actinorhodin-related "blue pigments" by Streptomyces coelicolor A3(2). (J Bacteriol. , 1996) PMID 17644591: Investigation of transcription repression and small-molecule responsiveness by TetR-like transcription factors using a heterologous Escherichia coli-based assay. (J Bacteriol. , 2007) PMID 17338074: Initiation of actinorhodin export in Streptomyces coelicolor. (Mol Microbiol. , 2007) PMID 23073761: A two-step mechanism for the activation of actinorhodin export and resistance in Streptomyces coelicolor. (MBio. , 2012) Curator's comment: [PMID: 1878971](1991) actinorhodin biosynthetic gene clusterのactII領域の解析論文。 ActII-ORF2は、排出によって抵抗性を与える膜貫通タンパクに似ている。 TMSs=13 actII-ORF1, actII-ORF2, or actII-ORF3の破壊はactinorhodin生合成を妨げない。 actII-ORF2/ORF3 mutationsは(たぶん酸性型の)抗生物質を細胞内に蓄積し、抗生物質排出が妨げられている。 確認しているのは青色色素として。 -- [PMID: 8636024](1996) double actII-ORF2/3 mutantはactinorhodin関連物質の細胞外排出が阻害される。 actII-ORF3 mutantは細胞外排出を阻害しないので、actII-ORF2が細胞外排出に不可欠。 actVA-ORF1 and actII-ORF2によってコードされるputative membrane proteinsはどちらも単独では青色色素排出できないので、これらは排出複合体の一部を形成するかもしれない。 -- [PMID: 17644591](2007) E.coli-based biosensorsを開発し、DNAと小分子リガンドとの相互作用の調査に使用。 ActRはactII-ORF2(actA)の発現を抑制する。 actII-ORF2(actA)のオペレーター_OactはActRと特異的に結合。 ActRはactinorhodinと関連分子と相互作用する。 -- [PMID: 17338074](2007) tetAを抑制するTetRのように、ActRはactAのrep
- actII-ORF3 actB (Actino_00150, M64683 13889-16024, +): hypothetical protein. 5.4 hypothetical protein
  note: ORF3
  PMID 1716725: Transcriptional organization and regulation of an antibiotic export complex in the producing Streptomyces culture. (Mol Gen Genet. , 1991) PMID 1878971: The act cluster contains regulatory and antibiotic export genes, direct targets for translational control by the bldA tRNA gene of Streptomyces. (Cell. , 1991) PMID 8636024: Production of actinorhodin-related "blue pigments" by Streptomyces coelicolor A3(2). (J Bacteriol. , 1996) PMID 23073761: A two-step mechanism for the activation of actinorhodin export and resistance in Streptomyces coelicolor. (MBio. , 2012) Curator's comment: [PMID: 1716725](1991) actinorhodin biosynthetic gene clusterのactII領域の転写解析。 actII-ORF2 and -ORF3は同時に転写され、これらのpromoterはactII-ORF1産物によって強く抑制される。 -- [PMID: 1878971](1991) actinorhodin biosynthetic gene clusterのactII領域の解析論文。 actII-ORF1, actII-ORF2, or actII-ORF3の破壊はactinorhodin生合成を妨げない。 actII-ORF2/ORF3 mutationsは(たぶん酸性型の)抗生物質を細胞内に蓄積し、抗生物質排出が妨げられている。 確認しているのは青色色素として。 -- [PMID: 8636024](1996) actII-ORF3のみの破壊は、全体的な青色色素産生や排出を損なわなかった。 しかし、gamma-actinorhodin(lactone型actinorhodin)合成は廃止された。 したがって、gamma-actinorhodinの合成に関与し、hypothetical dehydrogenase反応がActII-ORF3によって触媒されるかもしれない。 他のdehydrogenasesには似ていないが、ひとつのputative NAD binding domain(GXGXXG)を示す([PMID: 1878971]を引用)。 -- [PMID: 23073761](2012) ActII-ORF2 (ActA) and ActII-ORF3 (ActB)はactAB operonを形成し、2つのputative export pumpsをコードする。 普通のactinorhodin収量を得るにはactAB発現が必要。 actinorhodin生合成経路の3環中間体は生合成初期にactAB発現を十分なレベルで活性化する。 これらの結果からactinorhodin export and resi
- actII-ORF4 (Actino_00160, M64683 16174-16941, +): transcriptional activator. SARP family; 4.1 transcriptional regulator
  note: ORF4
  PMID 1878971: The act cluster contains regulatory and antibiotic export genes, direct targets for translational control by the bldA tRNA gene of Streptomyces. (Cell. , 1991) PMID 7683365: Stationary-phase production of the antibiotic actinorhodin in Streptomyces coelicolor A3(2) is transcriptionally regulated. (Mol Microbiol. , 1993) PMID 16164554: Transcriptional activation of the pathway-specific regulator of the actinorhodin biosynthetic genes in Streptomyces coelicolor. (Mol Microbiol. , 2005) Curator's comment: [PMID: 1878971](1991) actinorhodin biosynthetic gene clusterのactII 領域の解析論文。 actII-ORF4導入でactinorhodin産生増加。 actII-ORF4破壊でactinorhodin非産生。 actII mutant strainでは、act生合成遺伝子転写物がなくなったり減ったりした(unpublished)。 actIII geneの転写にはactII 領域が同時に存在することが必要(Hallam et al. 1988)。 actII-ORF4にはTTA codonが含まれているため、翻訳にはBldAが必要。 -- [PMID:7683365](1993) abstract 対数期→静止期でactII-ORF4転写(↑) 同時に、actIII, actVI-ORF1転写(↑)、actinorhodin産生(↑) 対数期でmulticopy plasmidによってactII-ORF4を増やすと、 →actII-ORF4 mRNA(↑) →actIII 転写、actinorhodin産生をもたらす -- [PMID: 16164554](2005) AtrAはactII-ORF4の転写を調節する。 atrA geneはいかなる抗生物質のgene clusterにも付随していないが、削除でactinorhodin産生減る。
- actIII (Actino_00170, M19536 17080-17865, +): polyketide C-9 ketoreductase. 3.3 modification reduction
  note: actIII protein
  PMID 2469622: Nucleotide sequence, transcription and deduced function of a gene involved in polyketide antibiotic synthesis in Streptomyces coelicolor. (Gene. , 1988) PMID 2394677: Biosynthesis of anthraquinones by interspecies cloning of actinorhodin biosynthesis genes in streptomycetes: clarification of actinorhodin gene functions. (J Bacteriol. , 1990) PMID 15458634: The crystal structure of the actIII actinorhodin polyketide reductase: proposed mechanism for ACP and polyketide binding. (Structure. , 2004) PMID 18205400: Inhibition kinetics and emodin cocrystal structure of a type II polyketide ketoreductase. (Biochemistry. , 2008) PMID 18691223: Localization of the ActIII actinorhodin polyketide ketoreductase to the cell wall. (FEMS Microbiol Lett. , 2008) PMID 21506596: Structural and biochemical analyses of regio- and stereospecificities observed in a type II polyketide ketoreductase. (Biochemistry. , 2011) PMID 24035284: The determinants of activity and specificity in actinorhodin type II polyketide ketoreductase. (Chem Biol. , 2013) Curator's comment: [PMID: 2469622](1988) abstract actIII を含んだfragmentのシークエンス、配列解析。 --- [PMID: 2394677](1990) anthracyclines 2-hydroxyaklavinoneを産生するStreptomyces galilaeus ATCC 31671にactIII を導入すると、aklavinoneが独占的に形成される。よってActIII がC-9でのketo基の還元することが示される。 --- [PMID:15458634](2004) activeな4量体のS.coelicolor type II polyketide KR (actIII )とその結合cofactor NADP+との結晶構造を測定。観察結果に基づき、ACP and polyketide bindingのモデルを構築。 --- [PMID:18205400](2008) ActKRの基質が直線
- actI-ORF1 (Actino_00180, X63449 18112-19386, +): polyketide synthase beta-ketoacyl synthase subunit. type II PKS; 1.1 PKS
  domain order (lower case is inactive): KS
  PMID 1527048: Nucleotide sequence and deduced functions of a set of cotranscribed genes of Streptomyces coelicolor A3(2) including the polyketide synthase for the antibiotic actinorhodin. (J Biol Chem. , 1992) PMID 10519556: A chain initiation factor common to both modular and aromatic polyketide synthases. (Nature. , 1999) PMID 10684659: Mechanistic analysis of a type II polyketide synthase. Role of conserved residues in the beta-ketoacyl synthase-chain length factor heterodimer. (Biochemistry. , 2000) PMID 15286722: An antibiotic factory caught in action. (Nat Struct Mol Biol. , 2004) PMID 18034463: Dissecting the component reactions catalyzed by the actinorhodin minimal polyketide synthase. (Biochemistry. , 2007) Curator's comment: [PMID: 1527048](1992) actinorhodin biosynthetic gene clusterのactI領域の配列解析。 actI-ORF1はactinorhodin生合成minimal PKSのKS subunitをコードする。 1×acetate starter unit + 7×malonyl extender unitsを縮合してactinorhodin半分子のoctaketide骨格を形成すると提唱。 -- [PMID: 10519556](1999) これまでの実験で、minimal PKSとmalonyl-CoAのインキュベートで予測されたpolyketideが産生されていることから、acetyl-CoAではなく、malonyl-CoAがstarter unitsの前駆体である。 act CLFは、malonyl-ACPをdecarboxylationしてacetyl-ACP starterを形成することに関連する。 type II PKSのCLFと、type I modular PKSのKSQ domainは共にKS domain active siteのCys→Glnへの置換があり、このGln残基がdecarboxylase活性とpolyketide合成の両方のために重要である。 -- [PMID: 10684659](2000) abstract mutantを用いたactinorhodin KS-CLFの調査。 malonyl-ACP単独で、wild-type KS-CLFによる動力学的・化学量論的に効率的なpolyketide合成をするのに十分である。 KSにpoint mutationのある株でのmalonyl-ACP decarbo
- actI-ORF2 (Actino_00190, X63449 19383-20606, +): polyketide synthase chain length factor subunit. type II PKS; 1.1 PKS
  domain order (lower case is inactive): CLF
  PMID 1527048: Nucleotide sequence and deduced functions of a set of cotranscribed genes of Streptomyces coelicolor A3(2) including the polyketide synthase for the antibiotic actinorhodin. (J Biol Chem. , 1992) PMID 10519556: A chain initiation factor common to both modular and aromatic polyketide synthases. (Nature. , 1999) PMID 10684659: Mechanistic analysis of a type II polyketide synthase. Role of conserved residues in the beta-ketoacyl synthase-chain length factor heterodimer. (Biochemistry. , 2000) PMID 15286722: An antibiotic factory caught in action. (Nat Struct Mol Biol. , 2004) PMID 18034463: Dissecting the component reactions catalyzed by the actinorhodin minimal polyketide synthase. (Biochemistry. , 2007) Curator's comment: [PMID: 1527048](1992) actinorhodin biosynthetic gene clusterのactI領域の配列解析。 actI-ORF2はactinorhodin生合成minimal PKSのCLF subunitをコードする。 1×acetate starter unit + 7×malonyl extender unitsを縮合してactinorhodin半分子のoctaketide骨格を形成すると提唱。 -- [PMID: 10519556](1999) これまでの実験で、minimal PKSとmalonyl-CoAのインキュベートで予測されたpolyketideが産生されていることから、acetyl-CoAではなく、malonyl-CoAがstarter unitsの前駆体である。 act CLFは、malonyl-ACPをdecarboxylationしてacetyl-ACP starterを形成することに関連する。 type II PKSのCLFと、type I modular PKSのKSQ domainは共にKS domain active siteのCys→Glnへの置換があり、このGln残基がdecarboxylase活性とpolyketide合成の両方のために重要である。 -- [PMID: 10684659](2000) abstract mutantを用いたactinorhodin KS-CLFの調査。 malonyl-ACP単独で、wild-type KS-CLFによる動力学的・化学量論的に効率的なpolyketide合成をするのに十分である。 KSにpoint mutationのある株でのmalonyl-ACP decarb
- actI-ORF3 (Actino_00200, X63449 20631-20891, +): polyketide synthase acyl carrier protein subunit. type II PKS; 1.1 PKS
  domain order (lower case is inactive): ACP
  PMID 1527048: Nucleotide sequence and deduced functions of a set of cotranscribed genes of Streptomyces coelicolor A3(2) including the polyketide synthase for the antibiotic actinorhodin. (J Biol Chem. , 1992) PMID 16285746: Self-malonylation is an intrinsic property of a chemically synthesized type II polyketide synthase acyl carrier protein. (Biochemistry. , 2005) PMID 19361520: Probing the Interactions of early polyketide intermediates with the Actinorhodin ACP from S. coelicolor A3(2). (J Mol Biol. , 2009) PMID 19381365: Preliminary kinetic analysis of acyl carrier protein-ketoacylsynthase interactions in the actinorhodin minimal polyketide synthase. (Mol Biosyst. , 2009) PMID 25406716: Modeling linear and cyclic PKS intermediates through atom replacement. (J Am Chem Soc. , 2014) Curator's comment: [PMID: 1527048](1992) actinorhodin biosynthetic gene clusterのactI領域の配列解析。 -- [PMID: 19361520](2009) abstract ACP-中間体の相互作用を見てる。 -- [PMID:19381365](2009) abstract actinorhodin PKSのACPとKSの間の相互作用をkinetic assaysを使用して調査。 -- 他にも実験論文多数あり。 Simpson TJ.らはact ACPがself-acylation(malonyl-ACP形成)すると言っている[PMID:9479478](1998), [PMID:9862793](1998), [PMID:16285746](2005)。 これと異なり、Khosla C.らはmalonyl-CoA:ACP transacylase(MCAT)が必要で、一次代謝のFA合成geneを動員すると言っている[PMID:9518007](1998), [PMID:10455191](1999)。
- actVII (Actino_00210, X63449 20888-21838, +): cyclase/dehydratase. 1st ring; 3.4 other modification
  PMID 1527048: Nucleotide sequence and deduced functions of a set of cotranscribed genes of Streptomyces coelicolor A3(2) including the polyketide synthase for the antibiotic actinorhodin. (J Biol Chem. , 1992) PMID 11851466: Genetic Contributions to Understanding Polyketide Synthases. (Chem Rev. , 1997) Curator's comment: [PMID: 1527048](1992) actinorhodin biosynthetic gene clusterのactI領域の配列解析。 putative cyclase/dehydrase (ORF4) -- [Pubmed登録なし]Engineered Biosynthesis of Novel Polyketides: actVII and actIV Genes Encode Aromatase and Cyclase Enzymes, Respectively. J. Am. Chem. Soc., 1994, 116 (24), pp 10855-10859 act minimal PKS, KR(actIII ), actVII, actIV の様々な組み合わせのrecombinantsによって産生されたpolyketides構造を測定。 minimal PKS = SEK4 minimal PKS + act KR = mutactin minimal PKS + act KR + actVII = SEK34 minimal PKS + act KR + actVII + actIV = DMAC ActVII は1st carbocyclic ringの2つのdehydrationsを触媒することを担うaromataseとして機能する。 ActIV は2つめのringを形成するための分子内aldol縮合を触媒するcyclaseである。 ActVII homologsは、gra, fren, tcm, gris生合成clusterにある。 ActIV homologsは、gra, fren, gris生合成clusterにある。 -- [PMID:11851466](1997) 上記PMIDなし論文がRef採用されているレビュー。 ActVII とgra, fren homologsはdidomain aromataseで、9-KRで還元されたC9-OH基を含み、2分子の水を除去をする。 対して、N末だけActVII と似ているmonodomain aromatase_tcmNは、非還元polykeideを合成するPKSのcomponentである。
- actIV (Actino_00220, X63449 21835-22728, +): cyclase/dehydratase. 2nd ring; 3.4 other modification
  PMID 1527048: Nucleotide sequence and deduced functions of a set of cotranscribed genes of Streptomyces coelicolor A3(2) including the polyketide synthase for the antibiotic actinorhodin. (J Biol Chem. , 1992) PMID 11851466: Genetic Contributions to Understanding Polyketide Synthases. (Chem Rev. , 1997) Curator's comment: cluster論文の登録があるのは(Q02057)だが、entry Acc_numは新しい全ゲノム解析(2002)のものを採用。 --- [PMID: 1527048](1992) actinorhodin biosynthetic gene clusterのactI領域の配列解析。 dehydrase (ORF5) -- [Pubmed登録なし]Engineered Biosynthesis of Novel Polyketides: actVII and actIV Genes Encode Aromatase and Cyclase Enzymes, Respectively. J. Am. Chem. Soc., 1994, 116 (24), pp 10855-10859 act minimal PKS, KR(actIII ), actVII, actIV の様々な組み合わせのrecombinantsによって産生されたpolyketides構造を測定。 minimal PKS = SEK4 minimal PKS + act KR = mutactin minimal PKS + act KR + actVII = SEK34 minimal PKS + act KR + actVII + actIV = DMAC ActVII は1st carbocyclic ringの2つのdehydrationsを触媒することを担うaromataseとして機能する。 AcyIV は2つめのringを形成するための分子内aldol縮合を触媒するcyclase(aldolase)である。 ActVII homologsは、gra, fren, tcm, gris生合成clusterにある。 ActIV homologsは、gra, fren, gris生合成clusterにある。 -- [PMID:11851466](1997) 上記PMIDなし論文がRef採用されているレビュー。 Conflict Sequence E (279..279) Comment conflict with Q93IZ0 (A)
- actVB (Actino_00230, X63449 22740-23273, +): NADH-dependent FMN reductase. two-component system C-6 quinone formation C-8 hydroxylate; 3.3 modification reduction

PKS Type: TypeII
Starter Unit: malonyl-CoA
Chain Length: 8
Sugar Unit: none
Classification: Benzoisochromanequinone (BIQ)
Activity: Antibacterial, Organocatalysis
Composition: C32H26O14, Actinorhodin

References
Nucleotide sequence and deduced functions of a set of cotranscribed genes of Streptomyces coelicolor A3(2) including the polyketide synthase for the antibiotic actinorhodin. Fernandez-Moreno MA, Martinez E, Boto L, Hopwood DA, Malpartida F. J Biol Chem. 267 (1992) 19278-90, PMID 1527048
Transcriptional organization and regulation of an antibiotic export complex in the producing Streptomyces culture. Caballero JL, Malpartida F, Hopwood DA. Mol Gen Genet. 228 (1991) 372-80, PMID 1716725
Organisation and functions of the actVA region of the actinorhodin biosynthetic gene cluster of Streptomyces coelicolor. Caballero JL, Martinez E, Malpartida F, Hopwood DA. Mol Gen Genet. 230 (1991) 401-12, PMID 1766437
The act cluster contains regulatory and antibiotic export genes, direct targets for translational control by the bldA tRNA gene of Streptomyces. Fernandez-Moreno MA, Caballero JL, Hopwood DA, Malpartida F. Cell. 66 (1991) 769-80, PMID 1878971
Biosynthesis of anthraquinones by interspecies cloning of actinorhodin biosynthesis genes in streptomycetes: clarification of actinorhodin gene functions. Bartel PL, Zhu CB, Lampel JS, Dosch DC, Connors NC, Strohl WR, Beale JM Jr, Floss HG. J Bacteriol. 172 (1990) 4816-26, PMID 2394677
Nucleotide sequence, transcription and deduced function of a gene involved in polyketide antibiotic synthesis in Streptomyces coelicolor. Hallam SE, Malpartida F, Hopwood DA. Gene. 74 (1988) 305-20, PMID 2469622
Identification of a flavin:NADH oxidoreductase involved in the biosynthesis of actinorhodin. Purification and characterization of the recombinant enzyme. Kendrew SG, Harding SE, Hopwood DA, Marsh EN. J Biol Chem. 270 (1995) 17339-43, PMID 7615536
Stationary-phase production of the antibiotic actinorhodin in Streptomyces coelicolor A3(2) is transcriptionally regulated. Gramajo HC, Takano E, Bibb MJ. Mol Microbiol. 7 (1993) 837-45, PMID 7683365
DNA sequence and functions of the actVI region of the actinorhodin biosynthetic gene cluster of Streptomyces coelicolor A3(2). Fernandez-Moreno MA, Martinez E, Caballero JL, Ichinose K, Hopwood DA, Malpartida F. J Biol Chem. 269 (1994) 24854-63, PMID 7929165
Production of actinorhodin-related "blue pigments" by Streptomyces coelicolor A3(2). Bystrykh LV, Fernandez-Moreno MA, Herrema JK, Malpartida F, Hopwood DA, Dijkhuizen L. J Bacteriol. 178 (1996) 2238-44, PMID 8636024
Identification of a monooxygenase from Streptomyces coelicolor A3(2) involved in biosynthesis of actinorhodin: purification and characterization of the recombinant enzyme. Kendrew SG, Hopwood DA, Marsh EN. J Bacteriol. 179 (1997) 4305-10, PMID 9209048
Proof that the ACTVI genetic region of Streptomyces coelicolor A3(2) is involved in stereospecific pyran ring formation in the biosynthesis of actinorhodin. Ichinose K, Surti C, Taguchi T, Malpartida F, Booker-Milburn KI, Stephenson GR, Ebizuka Y, Hopwood DA. Bioorg Med Chem Lett. 9 (1999) 395-400, PMID 10091691
A chain initiation factor common to both modular and aromatic polyketide synthases. Bisang C, Long PF, Cortes J, Westcott J, Crosby J, Matharu AL, Cox RJ, Simpson TJ, Staunton J, Leadlay PF. Nature. 401 (1999) 502-5, PMID 10519556
Mechanistic analysis of a type II polyketide synthase. Role of conserved residues in the beta-ketoacyl synthase-chain length factor heterodimer. Dreier J, Khosla C. Biochemistry. 39 (2000) 2088-95, PMID 10684659
Chemical characterisation of disruptants of the Streptomyces coelicolor A3(2) actVI genes involved in actinorhodin biosynthesis. Taguchi T, Itou K, Ebizuka Y, Malpartida F, Hopwood DA, Surti CM, Booker-Milburn KI, Stephenson GR, Ichinose K. J Antibiot (Tokyo). 53 (2000) 144-52, PMID 10805574
Genetic Contributions to Understanding Polyketide Synthases. Hopwood DA. Chem Rev. 97 (1997) 2465-2498, PMID 11851466
Primary and secondary metabolism, and post-translational protein modifications, as portrayed by proteomic analysis of Streptomyces coelicolor. Hesketh AR, Chandra G, Shaw AD, Rowland JJ, Kell DB, Bibb MJ, Chater KF. Mol Microbiol. 46 (2002) 917-32, PMID 12421300
An antibiotic factory caught in action. Keatinge-Clay AT, Maltby DA, Medzihradszky KF, Khosla C, Stroud RM. Nat Struct Mol Biol. 11 (2004) 888-93, PMID 15286722
The crystal structure of the actIII actinorhodin polyketide reductase: proposed mechanism for ACP and polyketide binding. Hadfield AT, Limpkin C, Teartasin W, Simpson TJ, Crosby J, Crump MP. Structure. 12 (2004) 1865-75, PMID 15458634
Remarkably different structures and reaction mechanisms of ketoreductases for the opposite stereochemical control in the biosynthesis of BIQ antibiotics. Taguchi T, Kunieda K, Takeda-Shitaka M, Takaya D, Kawano N, Kimberley MR, Booker-Milburn KI, Stephenson GR, Umeyama H, Ebizuka Y, Ichinose K. Bioorg Med Chem. 12 (2004) 5917-27, PMID 15498668
Transcriptional activation of the pathway-specific regulator of the actinorhodin biosynthetic genes in Streptomyces coelicolor. Uguru GC, Stephens KE, Stead JA, Towle JE, Baumberg S, McDowall KJ. Mol Microbiol. 58 (2005) 131-50, PMID 16164554
Self-malonylation is an intrinsic property of a chemically synthesized type II polyketide synthase acyl carrier protein. Arthur CJ, Szafranska A, Evans SE, Findlow SC, Burston SG, Owen P, Clark-Lewis I, Simpson TJ, Crosby J, Crump MP. Biochemistry. 44 (2005) 15414-21, PMID 16285746
Possible involvement of ActVI-ORFA in transcriptional regulation of actVI tailoring-step genes for actinorhodin biosynthesis. Taguchi T, Okamoto S, Lezhava A, Li A, Ochi K, Ebizuka Y, Ichinose K. FEMS Microbiol Lett. 269 (2007) 234-9, PMID 17227452
Initiation of actinorhodin export in Streptomyces coelicolor. Tahlan K, Ahn SK, Sing A, Bodnaruk TD, Willems AR, Davidson AR, Nodwell JR. Mol Microbiol. 63 (2007) 951-61, PMID 17338074
Actinorhodin biosynthesis: structural requirements for post-PKS tailoring intermediates revealed by functional analysis of ActVI-ORF1 reductase. Itoh T, Taguchi T, Kimberley MR, Booker-Milburn KI, Stephenson GR, Ebizuka Y, Ichinose K. Bioch